ZNF747
Organism: Homo sapiens
Identifier: Q9BV97
Protein name: Zinc finger protein 747

Regulation collected from pathway and interaction resources:
Binding partners, no direction known: SUFU [HINT, IntAct; PMID 33961781, 20211142, 25416956, 31515488]

Intercellular roles and location: intracellular